MNXR172207: reaction in the MetaNetX namespace

Reaction: 2 H(+) + 2-deoxy-alpha-D-ribopyranose + phosphate = 2-deoxy-D-ribose 5-phosphate + H2O
Mass and charge balanced.
Compounds:
- H(+) (MNXM1; mnx:PROTON), H, charge 1, SMILES [H+]
- 2-deoxy-alpha-D-ribopyranose (MNXM731175; chebi:27806), C5H10O4, charge 0, SMILES O[C@@H]1C[C@H](O)[C@H](O)CO1
- phosphate (MNXM9; chebi:43474), HO4P, charge -2, SMILES [H]OP(=O)([O-])[O-]
- 2-deoxy-D-ribose 5-phosphate (MNXM732593; chebi:16132), C5H11O7P, charge 0, SMILES O=CC[C@H](O)[C@H](O)COP(=O)(O)O
- H2O (WATER; mnx:WATER), H2O, charge 0, SMILES [H]O[H]
EC numbers: 3.1.3

The same reaction in each source database:
- SABIO-RK 14319: H2O + 2-Deoxy-D-ribose 5-phosphate = Phosphate + 2-Deoxy-D-ribose
